Pathway figure: Claudins inhibit multiple oncogenic pathways
Paper: Dichotomous roles of claudins as tumor promoters or suppressors: lessons from knockout mice. Hidenori Kage, et al. Cell Mol Life Sci. ;76(23):4663-4672. PMC6858953, F1
Candidate Homo sapiens genes, from OCR of the figure and alias matching: PDK1, LATS1, PDK2, PTEN, CCND1, IGF1R

Caption: Claudins inhibit multiple oncogenic pathways. Left: In normal epithelial cells, claudins interact with LATS1/2 to form a complex and suppress YAP/TAZ and PDK1 activity. Claudins can also inhibit IGF-1R and AKT. Suppression of YAP/TAZ can lead to preserved PTEN activity, resulting in suppression of the PI3K/PDK1/AKT pathway. Right: In cancer cells, loss of claudins leads to activation and nuclear translocation of YAP/TAZ, as well as activation of the IGF-1R/PI3K/PDK1/AKT pathway. Activated YAP/TAZ suppress PTEN, further activating PI3K and its downstream effectors. Activation of PDK1 and AKT results in nuclear translocation, leading to increased cyclin D1. Blue boxes indicate tumor suppressor genes and pink boxes indicate oncogenes. Blue lines and boxes indicate suppression and pink arrows and boxes indicate activation.
